Organism: Homo sapiens

Subunits
F-box/WD repeat-containing protein 1A (BTRC, UniProt Q9Y297). Substrate recognition component of a SCF (SKP1-CUL1-F-box protein) E3 ubiquitin-protein ligase complex which mediates the ubiquitination and subsequent proteasomal degradation of target proteins. Recognizes and binds to phosphorylated target proteins. SCF(BTRC) mediates the ubiquitination of CTNNB1 and participates in Wnt signaling. SCF(BTRC) mediates the ubiquitination of NFKBIA, NFKBIB and NFKBIE; the degradation frees the associated NFKB1 to translocate into the nucleus and to activate transcription. Ubiquitination of NFKBIA occurs at 'Lys-21' and 'Lys-22'. SCF(BTRC) mediates the ubiquitination of phosphorylated NFKB1/nuclear factor NF-kappa-B p105 subunit, ATF4, CDC25A, DLG1, FBXO5, PER1, SMAD3, SMAD4, SNAI1 and probably NFKB2. Has an essential role in the control of the clock-dependent transcription via degradation of phosphorylated PER1 and PER2. May be involved in ubiquitination and subsequent proteasomal degradation through a DBB1-CUL4 E3 ubiquitin-protein ligase. Required for activation of NFKB-mediated transcription by IL1B, MAP3K14, MAP3K1, IKBKB and TNF. Required for proteolytic processing of GLI3.
Cullin-1 (CUL1, UniProt Q13616). Core component of multiple cullin-RING-based SCF (SKP1-CUL1-F-box protein) E3 ubiquitin-protein ligase complexes, which mediate the ubiquitination of proteins involved in cell cycle progression, signal transduction and transcription. In the SCF complex, serves as a rigid scaffold that organizes the SKP1-F-box protein and RBX1 subunits. May contribute to catalysis through positioning of the substrate and the ubiquitin-conjugating enzyme. The E3 ubiquitin-protein ligase activity of the complex is dependent on the neddylation of the cullin subunit and exchange of the substrate recognition component is mediated by TIP120A/CAND1. The functional specificity of the SCF complex depends on the F-box protein as substrate recognition component. SCF(BTRC) and SCF(FBXW11) direct ubiquitination of CTNNB1 and participate in Wnt signaling. SCF(FBXW11) directs ubiquitination of phosphorylated NFKBIA. SCF(BTRC) directs ubiquitination of NFKBIB, NFKBIE, ATF4, SMAD3, SMAD4, CDC25A, FBXO5 and probably NFKB2. SCF(SKP2) directs ubiquitination of phosphorylated CDKN1B/p27kip and is involved in regulation of G1/S transition. SCF(SKP2) directs ubiquitination of ORC1, CDT1, RBL2, ELF4, CDKN1A, RAG2, FOXO1A, and probably MYC and TAL1. SCF(FBXW7) directs ubiquitination of cyclin E, NOTCH1 released notch intracellular domain (NICD), and probably PSEN1. SCF(FBXW2) directs ubiquitination of GCM1. SCF(FBXO32) directs ubiquitination of MYOD1. SCF(FBXO7) directs ubiquitination of BIRC2 and DLGAP5. SCF(FBXO33) directs ubiquitination of YBX1. SCF(FBXO1) directs ubiquitination of BCL6 and DTL but does not seem to direct ubiquitination of TP53. SCF(BTRC) mediates the ubiquitination of NFKBIA at 'Lys-21' and 'Lys-22'; the degradation frees the associated NFKB1-RELA dimer to translocate into the nucleus and to activate transcription. SCF(CCNF) directs ubiquitination of CCP110. SCF(FBXL3) and SCF(FBXL21) direct ubiquitination of CRY1 and CRY2. SCF(FBXO9) direct ubiquitination of TTI1 and TELO2. SCF(FBXO10) directs ubiquitination of BCL2.
NF-kappa-B inhibitor alpha (NFKBIA, UniProt P25963)
S-phase kinase-associated protein 1 (SKP1, UniProt P63208). Essential component of the SCF (SKP1-CUL1-F-box protein) ubiquitin ligase complex, which mediates the ubiquitination of proteins involved in cell cycle progression, signal transduction and transcription. In the SCF complex, serves as an adapter that links the F-box protein to CUL1. The functional specificity of the SCF complex depends on the F-box protein as substrate recognition component. SCF(BTRC) and SCF(FBXW11) direct ubiquitination of CTNNB1 and participate in Wnt signaling. SCF(FBXW11) directs ubiquitination of phosphorylated NFKBIA. SCF(BTRC) directs ubiquitination of NFKBIB, NFKBIE, ATF4, SMAD3, SMAD4, CDC25A, FBXO5 and probably NFKB2. SCF(SKP2) directs ubiquitination of phosphorylated CDKN1B/p27kip and is involved in regulation of G1/S transition. SCF(SKP2) directs ubiquitination of ORC1, CDT1, RBL2, ELF4, CDKN1A, RAG2, FOXO1A, and probably MYC and TAL1. SCF(FBXW7) directs ubiquitination of cyclin E, NOTCH1 released notch intracellular domain (NICD), and probably PSEN1. SCF(FBXW2) directs ubiquitination of GCM1. SCF(FBXO32) directs ubiquitination of MYOD1. SCF(FBXO7) directs ubiquitination of BIRC2 and DLGAP5. SCF(FBXO33) directs ubiquitination of YBX1. SCF(FBXO11) directs ubiquitination of BCL6 and DTL but does not seem to direct ubiquitination of TP53. SCF(BTRC) mediates the ubiquitination of NFKBIA at 'Lys-21' and 'Lys-22'; the degradation frees the associated NFKB1-RELA dimer to translocate into the nucleus and to activate transcription. SCF(CCNF) directs ubiquitination of CCP110. SCF(FBXL3) and SCF(FBXL21) direct ubiquitination of CRY1 and CRY2. SCF(FBXO9) direct ubiquitination of TTI1 and TELO2. SCF(FBXO10) direct ubiquitination of BCL2.

Enzyme or complex: Ubiquitin E3 ligase (NFKBIA, BTRC, CUL1, SKP1A)